Zbtb32 (MGI:MGI:1891838)
Organism: Mus musculus
Type: Gene Ontology causal activity model

Annotated activities:
- Zbtb32 acts causally upstream of or within hemopoiesis [PMID 15542853]
- Zbtb32 acts causally upstream of or within regulation of cytokine production [PMID 15542853]
- Zbtb32 acts causally upstream of or within T cell proliferation [PMID 15542853]
- Zbtb32 has transcription corepressor activity [PMID 10755619]
Other statements:
- Zbtb32 (located in nuclear chromosome) [PMID 11555636]